# NanR regulon

Organism: Bacteroides plebeius DSM 17135
Source: RegPrecise 3
Regulator type: Transcription factor
Regulation mode: repressor
Size: 6 genes in 5 operons
Method: comparative genomics reconstruction; positions are relative to the first gene's start codon

Regulated operons:
- nahC. Site: ATAATAAATTTATATATTTACAT at -81 (score 5). Genes: nahC (BACPLE_02962): Beta-hexosaminidase (EC 3.2.1.52).
- nanM. Site: TCATTAATAAATTATTATATTTA at -234 (score 5.4). Genes: nanM (BACPLE_00596): Sialic acid-induced transmembrane protein YjhT(NanM), possible mutarotase.
- nanR. Site: TAAATATAATAATTTATTAATGA at -88 (score 5.4). Genes: nanR (BACPLE_00597): Putative N-acetylglucosamine repressor of sialic acid catabolism, ROK family.
- nagB. Site: TAAAAAATCTATTTTTTTATTTG at -122 (score 4.9). Genes: nagB (BACPLE_01828): Glucosamine-6-phosphate deaminase (EC 3.5.99.6).
- susC_Nan-5-susD_Nan-5. Sites: TATATAAATAATATTTTTATCAT at -267 (score 5.2); TTCATAAAATATTTTATCAAATA at -156 (score 5). Genes: susC_Nan-5 (BACPLE_00590): TonB-dependent outer membrane transporter of sialic acid oligomers; susD_Nan-5 (BACPLE_00589): Outer membrane polysaccharide binding protein for sialic acid oligomers.

Biological process: Sialic acid utilization; N-acetylglucosamine utilization
Effector: N-acetylglucosamine; N-acetylneuraminic acid
Regulator family: ROK
Regulator locus tag: BACPLE_00597
Regulog: NanR - Bacteroidaceae
